Relations of Homo sapiens MIR4295 in Comparative Toxicogenomics Database, through Pathway Commons

MIR4295 is affected by Lactic Acid [PMID 30851411].